A pathway in Homo sapiens.

Interactions (the order is not curated; it follows the arrows of the diagram):
1. KE2007: Non-coding RNA expression profile alteration -> KE1392: Increase, Oxidative Stress
2. KE2007: Non-coding RNA expression profile alteration -> KE1262: Apoptosis
3. KE2007: Non-coding RNA expression profile alteration -> KE2009: Activation of inflammation pathway
4. KE2007: Non-coding RNA expression profile alteration -> KE1457: Epithelial Mesenchymal Transition
5. KE2007: Non-coding RNA expression profile alteration -> KE2012: Fibroblast proliferation and differentiation
6. KE2007: Non-coding RNA expression profile alteration -> KE1945: Dysfunctional Autophagy
7. KE1392: Increase, Oxidative Stress is linked to [Oxidative damage response]
8. KE1392: Increase, Oxidative Stress is linked to [Oxidative stress response]
9. KE1392: Increase, Oxidative Stress is linked to [Molecular pathway for oxidative stress]
10. KE1392: Increase, Oxidative Stress -> KE2010: Pulmonary inflammation
11. KE2010: Pulmonary inflammation is linked to [Inflammatory response pathway]
12. KE2010: Pulmonary inflammation -> KE2008: Chronic obstructive pulmonary disease
13. KE1262: Apoptosis is linked to [Apoptosis modulation and signaling]
14. KE1262: Apoptosis is linked to [Apoptosis]
15. KE1262: Apoptosis -> KE2011: Emphysema
16. KE2011: Emphysema -> KE2008: Chronic obstructive pulmonary disease
17. KE2009: Activation of inflammation pathway is linked to [Inflammatory response pathway]
18. KE2009: Activation of inflammation pathway is linked to [Cytokines and inflammatory response]
19. KE2009: Activation of inflammation pathway -> KE2010: Pulmonary inflammation
20. KE1457: Epithelial Mesenchymal Transition is linked to [Hallmark of cancer: metastasis and epithelial-to- mesenchymal transition]
21. KE1457: Epithelial Mesenchymal Transition -> KE2013: Airway remodeling
22. KE2013: Airway remodeling is linked to [Lung fibrosis]
23. KE2013: Airway remodeling -> KE2008: Chronic obstructive pulmonary disease
24. KE2012: Fibroblast proliferation and differentiation is linked to [Lung fibrosis]
25. KE2012: Fibroblast proliferation and differentiation -> KE2013: Airway remodeling
26. KE1945: Dysfunctional Autophagy is linked to [Autophagy]
27. KE1945: Dysfunctional Autophagy -> KE2011: Emphysema

This is the pathway: Adverse outcome pathway of PM-induced respiratory toxicity
Organism: Homo sapiens. WikiPathways WP5712.
Classified as: respiratory system disease pathway; chronic obstructive pulmonary disease; epithelial cell

Molecular Adverse Outcome Pathway for AOP 452, "Adverse outcome pathway of PM-induced respiratory toxicity". Key Event nodes and the relationships between them are from AOP-Wiki RDF 97191db (2026-08-01); the green pathway nodes are the molecular pathways mapped to each Key Event and approved in the molAOP Builder (snapshot 2026-08-13).

Linked pathways: Cytokines and inflammatory response; Autophagy; Apoptosis modulation and signaling; Inflammatory response pathway; Lung fibrosis; Hallmark of cancer: metastasis and epithelial-to- mesenchymal transition; Oxidative stress response; Oxidative damage response; Apoptosis; Molecular pathway for oxidative stress
Notes on components:
- [Cytokines and inflammatory response]: molAOP Builder mapping: medium confidence, causative connection; assessment relationship=causative, basis=possible, specificity=includes, coverage=keysteps; approved 2026-07-29T16:16:57.805039
- [Autophagy]: molAOP Builder mapping: high confidence, other connection; assessment relationship=bidirectional, basis=known, specificity=specific, coverage=complete; approved 2026-08-10T07:47:39.937104
- [Apoptosis modulation and signaling]: molAOP Builder mapping: high confidence, responsive connection; assessment relationship=responsive, basis=known, specificity=includes, coverage=keysteps; approved 2026-07-29T16:49:46.805026
- [Inflammatory response pathway]: molAOP Builder mapping: medium confidence, responsive connection; assessment relationship=responsive, basis=known, specificity=includes, coverage=minor; approved 2026-08-10T07:46:55.724107
- [Lung fibrosis]: molAOP Builder mapping: low confidence, other connection; assessment relationship=bidirectional, basis=likely, specificity=includes, coverage=minor; approved 2026-08-13T12:07:08.781628
- [Hallmark of cancer: metastasis and epithelial-to- mesenchymal transition]: molAOP Builder mapping: high confidence, causative connection; assessment relationship=causative, basis=known, specificity=includes, coverage=keysteps; approved 2026-08-10T10:38:13.632138
- [Oxidative stress response]: molAOP Builder mapping: high confidence, responsive connection; assessment relationship=None, basis=None, specificity=None, coverage=None; approved 2026-03-03T11:59:04.831564
- [Oxidative damage response]: molAOP Builder mapping: high confidence, responsive connection; assessment relationship=responsive, basis=known, specificity=includes, coverage=minor; approved 2026-07-29T16:47:55.081287
- [Apoptosis]: molAOP Builder mapping: high confidence, causative connection; assessment relationship=None, basis=None, specificity=None, coverage=None; approved 2026-04-12T21:38:43.255042
- [Molecular pathway for oxidative stress]: molAOP Builder mapping: high confidence, other connection; assessment relationship=None, basis=None, specificity=None, coverage=None; approved 2026-03-03T08:48:52.213466
- [Lung fibrosis]: molAOP Builder mapping: medium confidence, responsive connection; assessment relationship=responsive, basis=likely, specificity=includes, coverage=minor; approved 2026-08-10T07:45:32.620329
- [Inflammatory response pathway]: molAOP Builder mapping: high confidence, responsive connection; assessment relationship=None, basis=None, specificity=None, coverage=None; approved 2026-04-12T21:38:34.937295
References:
- Martens M et al. (2022) Providing Adverse Outcome Pathways from the AOP-Wiki in a Semantic Web Format to Increase Usability and Accessibility of the Content Appl In Vitro Toxicol. PMID 35388368
- Martens M et al. (2018) Introducing WikiPathways as a Data-Source to Support Adverse Outcome Pathways for Regulatory Risk Assessment of Chemicals and Nanomaterials Front Genet. PMID 30622555